C15811 (cpd14547) in ModelSEED biochemistry

formula C4H6N2O2R2S, charge 0, mass 0.0; SMILES *NC(=O)[C@H](CS)NC(*)=O

Synonyms: Thiamine biosynthesis intermediate 2; [Enzyme]-cysteine

KEGG C15811

Formed in:
- ATP + H+ + tRNA uridine + C15812 <=> PPi + AMP + C15811 + tRNA containing s2U (rxn14132, EC 2.8.1.4)
Consumed in:
- L-Cysteine + C15811 <=> L-Alanine + C15812 (rxn07292, EC 2.8.1.7)